A KEGG ortholog group

Pathways:
* Apoptosis (map04210)
* Apoptosis - fly (map04214)
* Necroptosis (map04217)

Diseases:
* Combined oxidative phosphorylation deficiency (H00891)
* Deafness, X-linked (H01209)
* Spondyloepimetaphyseal dysplasia (H02187)
* Cowchock syndrome (H02344)

The ortholog described above: apoptosis-inducing factor 1
KEGG ortholog K04727
Symbol: AIFM1, PDCD8
EC: 1.-.-.-

Genes in model organisms:
* Homo sapiens (human): AIFM1
* Mus musculus (house mouse): Aifm1
* Drosophila melanogaster (fruit fly): AIF
* Caenorhabditis elegans (nematode): wah-1
* Rattus norvegicus (rat): Aifm1
* Danio rerio (zebrafish): aifm1

References:
* Kim JT et al. Apoptosis-inducing factor (AIF) inhibits protein synthesis by interacting with the eukaryotic translation initiation factor 3 subunit p44 (eIF3g). FEBS Lett 580:6375-83 (2006) doi:10.1016/j.febslet.2006.10.049
